Regulon: WRKY62 regulon
Species: Arabidopsis thaliana
Database: ATRM (Arabidopsis Transcriptional Regulatory Map)
Regulator gene: AT5G01900, WRKY DNA-binding protein 62

Activated targets (1):
- NPR1 (AT1G64280), regulatory protein (NPR1): PMID 17087469

Repressed targets (3):
- PR1 (AT2G14610), pathogenesis-related protein 1: PMID 18776063
- LOX2 (AT3G45140), lipoxygenase 2: PMID 17510065
- VSP2 (AT5G24770), vegetative storage protein 2: PMID 17510065
